MNXR186976: reaction in the MetaNetX namespace

Reaction: an [RNA]-3'-cytidine-2',3'-cyclophosphate (MNXM744026) + H2O (WATER) = an [RNA]-3'-cytidine-3'-phosphate (MNXM744029)
Not balanced or not checked.
Compounds:
- an [RNA]-3'-cytidine-2',3'-cyclophosphate (MNXM744026; metacycM:RNA-3-Cytidine-23-Cyclophosphate), C9H10N3O10P2*, charge -2, SMILES [*]OP(=O)([O-])OC[C@H]1O[C@@H](N2C=CC(N)=NC2=O)[C@@H]2OP(=O)([O-])O[C@@H]21
- H2O (WATER; mnx:WATER), H2O, charge 0, SMILES [H]O[H]
- an [RNA]-3'-cytidine-3'-phosphate (MNXM744029; metacycM:RNA-3prime-Cytidine-3prime-P), C9H11N3O11P2*, charge -3, SMILES [*]OP(=O)([O-])OC[C@H]1O[C@@H](N2C=CC(N)=NC2=O)[C@H](O)[C@@H]1OP(=O)([O-])[O-]

The same reaction in each source database:
- MetaCyc RXN-19935: an [RNA]-3'-cytidine-2',3'-cyclophosphate + H2O => an [RNA]-3'-cytidine-3'-phosphate + H+
- ModelSEED rxn46621: H2O + RNA-3-Cytidine-23-Cyclophosphate = H+ + RNA-3prime-Cytidine-3prime-P
